CYP11A1 (Cholesterol side-chain cleavage enzyme, mitochondrial, P05108), Homo sapiens
============================================================

Lipid metabolism enzyme curated in SwissLipids (SLP:000001196). Curated reactions: 3.

- O2 + cholesterol + 2 reduced [adrenodoxin] + 2 H+ => H2O + (22R)-22-hydroxycholesterol + 2 oxidized [adrenodoxin] [RHEA:34336]
- (22R)-22-hydroxycholesterol + O2 + 2 reduced [adrenodoxin] + 2 H+ => H2O + (20R,22R)-20,22-dihydroxycholesterol + 2 oxidized [adrenodoxin] [RHEA:34340]
- O2 + (20R,22R)-20,22-dihydroxycholesterol + 2 reduced [adrenodoxin] + 2 H+ => pregnenolone + 4-methylpentanal + 2 H2O + 2 oxidized [adrenodoxin] [RHEA:34344]